slc25a38b (ZFIN:ZDB-GENE-110214-1)
GO-CAM causal activity model. Organism: Danio rerio.

Annotated activities:
- slc25a38b acts causally upstream of or within hemoglobin metabolic process [genetic interaction: PMID 19412178]
- slc25a38b acts causally upstream of or within hemoglobin biosynthetic process [genetic interaction: PMID 26821380]